BMAL2 (basic helix-loop-helix ARNT like 2)
Homo sapiens, OmniPath curated transcription factor targets

Targets, with the resources that list them (1):
- SERPINE1 (serpin family E member 1): ARACNe-GTEx, CollecTRI, DoRothEA, ExTRI, GEREDB, TRRUST; PMID 11018023, 11795300, 12055078, 12738229, 19168071, 22198637
